Organism: Ruegeria pomeroyi (strain ATCC 700808 / DSM 15171 / DSS-3) (Silicibacter pomeroyi)

Sub-pathway: L-glutamate 5-semialdehyde from L-glutamate
Step 1 of 2: Glutamate 5-kinase, gene proB (SPO1985), UniProt Q5LRY5, EC 2.7.2.11
  L-glutamate + ATP = L-glutamyl 5-phosphate + ADP [RHEA:14877]
  Location: Cytoplasm
  Function: Catalyzes the transfer of a phosphate group to glutamate to form L-glutamate 5-phosphate.
  Evidence for the pathway: by sequence model
Step 2 of 2: Gamma-glutamyl phosphate reductase, gene proA (SPO1984), UniProt Q5LRY6, EC 1.2.1.41
  L-glutamate 5-semialdehyde + phosphate + NADP(+) = L-glutamyl 5-phosphate + NADPH + H(+) [RHEA:19541]
  Location: Cytoplasm
  Evidence for the pathway: by sequence model

Pathway: L-proline biosynthesis (amino-acid biosynthesis) in Ruegeria pomeroyi (strain ATCC 700808 / DSM 15171 / DSS-3) (Silicibacter pomeroyi).
